phosphinothricin acetyltransferase
KEGG ortholog K03823
Symbol: pat, bar
EC: 2.3.1.183

Reactions catalysed
Demethylphosphinothricin + Acetyl-CoA <=> N-Acetyldemethylphosphinothricin + CoA (R08871)
Acetyl-CoA + L-Phosphinothricin <=> CoA + N-Acetylphosphinothricin (R08938)

Pathways
Phosphonate and phosphinate metabolism (map00440)
Biosynthesis of secondary metabolites (map01110)

Functional classification
Enzymes > 2. Transferases > 2.3  Acyltransferases > 2.3.1  Transferring groups other than aminoacyl groups > 2.3.1.183  phosphinothricin acetyltransferase

Cross-references
COG: COG1247
GO: 0102971

References
Bedford DJ et al. Characterization of a gene conferring bialaphos resistance in Streptomyces coelicolor A3(2). Gene 104:39-45 (1991) PMID:1916276
White J et al. A cassette containing the bar gene of Streptomyces hygroscopicus: a selectable marker for plant transformation. Nucleic Acids Res 18:1062 (1990) PMID:2315036
